PSMG1 (Homo sapiens): relations recorded in Comparative Toxicogenomics Database
Pathway Commons computed the links between genes from records about chemicals. Many just mean that two genes share a chemical or a treatment in the cited papers.

PSMG1 has its expression controlled by NOG [PMID 27188386].
PSMG1 has its state changed by OGA.
PSMG1 is affected by CGP 52608 [PMID 28238834]; aflatoxin B1 [PMID 27153756]; all-trans-retinoic acid [PMID 33167477]; bisphenol A [PMID 29275510, 34947998]; caffeine [PMID 35688186]; cobalt dichloride [PMID 19320972, 19376846]; copper(II) sulfate [PMID 19549813]; cyclosporin A [PMID 20106945]; dorsomorphin [PMID 27188386]; enzyme inhibitor [PMID 23301498]; formaldehyde [PMID 20655997]; hydrogen peroxide [PMID 20044591]; ivermectin [PMID 32959892]; menadione [PMID 20044591]; paracetamol [PMID 21420995]; quercetin [PMID 21632981]; rotenone [PMID 33512557]; trichostatin A [PMID 24935251]; uranium atom [PMID 15672453]; urethane [PMID 28818685]; valproic acid [PMID 23179753, 24383497, 25979313, 26272509, 27188386].
PSMG1 is in a complex with RORA.